Reaction: 2-Phenylethylamine + CYP83B1 <-> Enzyme-ligand complex (SABIO-RK)

Arabidopsis thaliana: enzyme, CYP83B1 (O65782). Source: The involvement of two p450 enzymes, CYP83B1 and CYP83A1, in auxin homeostasis and glucosinolate biosynthesis (PMID 11553739).
  CYP83B1 + 2-Phenylethylamine => Enzyme-ligand complex